orotate(out) + L-glutamate(in) = orotate(in) + L-glutamate(out)
Rhea reaction RHEA:72043

Left side:
- orotate (outside): CHEBI:30839; formula C5H3N2O4, charge -1; SMILES O=C([O-])c1cc(=O)[nH]c(=O)[nH]1
- L-glutamate [L-glutamate(1−)] (inside): CHEBI:29985; formula C5H8NO4, charge -1; SMILES [NH3+][C@@H](CCC(=O)[O-])C(=O)[O-]
Right side:
- orotate (inside): CHEBI:30839; formula C5H3N2O4, charge -1; SMILES O=C([O-])c1cc(=O)[nH]c(=O)[nH]1
- L-glutamate [L-glutamate(1−)] (outside): CHEBI:29985; formula C5H8NO4, charge -1; SMILES [NH3+][C@@H](CCC(=O)[O-])C(=O)[O-]
Reaction SMILES (left to right): O=C1C=C(C(=O)[O-])NC(=O)N1.[NH3+][C@@H](CCC(=O)[O-])C(=O)[O-]>>O=C1C=C(C(=O)[O-])NC(=O)N1.[NH3+][C@@H](CCC(=O)[O-])C(=O)[O-]
Status: approved, transport across a membrane, chemically balanced.
Specific form of: orotate(out) + a carboxylate(in) = orotate(in) + a carboxylate(out) (RHEA:73487)

Enzymes curated in Swiss-Prot (7 proteins, 7 organisms):
- Homo sapiens (Human): SLC22A7, Solute carrier family 22 member 7 (Q9Y694; experimental; PMID:21446918)
- Rattus norvegicus (Rat): Slc22a7, Solute carrier family 22 member 7 (Q5RLM2; experimental; PMID:21446918)
- Bos taurus (Bovine): SLC22A7, Solute carrier family 22 member 7 (A6QLW8; by similarity)
- Mus musculus (Mouse): Slc22a7, Solute carrier family 22 member 7 (Q91WU2; by similarity)
- Oryctolagus cuniculus (Rabbit): SLC22A7, Solute carrier family 22 member 7 (Q3YAW7; by similarity)
- Pongo abelii (Sumatran orangutan) (Pongo pygmaeus abelii): SLC22A7, Solute carrier family 22 member 7 (Q5R540; by similarity)
- Sus scrofa (Pig): SLC22A7, Solute carrier family 22 member 7 (Q1RPP5; by similarity)

Literature: PMID:21446918
